LRFN2 (Homo sapiens): relations recorded in Comparative Toxicogenomics Database
This database curates links between chemicals and genes. Its gene-to-gene pairs are inferred by rule, often only because both genes are linked to the same chemical, so the cited papers may not show a direct effect.

LRFN2 is affected by 17beta-estradiol [PMID 31614463]; CGP 52608 [PMID 28238834]; all-trans-retinoic acid [PMID 23724009]; benzo[a]pyrene [PMID 27901495]; calcitriol [PMID 21592394]; ethylparaben [PMID 37690743]; testosterone [PMID 21592394].
LRFN2 is in a complex with RORA.